PDPN expression in gliomas is regulated by a PTEN-PI3K-AP-1 axis and promoter methylation
Expression of podoplanin in human astrocytic brain tumors is controlled by the PI3K-AKT-AP-1 signaling pathway and promoter methylation. Heike Peterziel, et al. Neuro Oncol. 2012 Apr;14(4):426-439. PMC3309862, F7
